hsa-miR-4319
Mus musculus, miRTarBase

Content: experimentally tested microRNA to target interactions; genes are those of the organism named

Weak evidence from HITS-CLIP聽, PMID 24038734 (3):
- Wars1 (tryptophanyl-tRNA synthetase1)
- Tnfrsf10b (tumor necrosis factor receptor superfamily, member 10b)
- Cd59a (CD59a antigen)
